cis-3-alkyl-4-alkyloxetan-2-one decarboxylase
Rhea reaction RHEA:18345

Enzyme classification: EC 4.1.1.114, cis-3-alkyl-4-alkyloxetan-2-one decarboxylase
Equation: a cis-3-alkyl-4-alkyloxetan-2-one = a cis-alkene + CO2
Left side:
- a cis-3-alkyl-4-alkyloxetan-2-one [cis-3,4-dialkyloxetan-2-one]: CHEBI:138483; formula C3H2O2R2, charge 0; SMILES *[C@@H]1OC(=O)[C@@H]1*
Right side:
- a cis-alkene [cis-alkene]: CHEBI:139021; formula C2H2R2, charge 0; SMILES */C=C\*
- CO2 [carbon dioxide]: CHEBI:16526; formula CO2, charge 0; SMILES O=C=O
Reaction SMILES (left to right): *[C@@H]1OC(=O)[C@@H]1*>>*/C=C\*.O=C=O
Status: approved, chemically balanced.
Cross-references: MetaCyc RXN-18558

Enzymes curated in Swiss-Prot (2 proteins, 2 organisms):
- Xanthomonas campestris pv. campestris (strain ATCC 33913 / DSM 3586 / NCPPB 528 / LMG 568 / P 25): oleB, Cis-3-alkyl-4-alkyloxetan-2-one decarboxylase (Q8PDW8; physiological direction left-to-right; experimental; PMID:28029240)
- Shewanella oneidensis (strain ATCC 700550 / JCM 31522 / CIP 106686 / LMG 19005 / NCIMB 14063 / MR-1): oleB, Cis-3-alkyl-4-alkyloxetan-2-one decarboxylase (Q8EG65; physiological direction left-to-right; by similarity)

Literature: PMID:28029240, PMID:28223313
